Organism: Homo sapiens

Regulation collected from pathway and interaction resources:
AR (Androgen receptor) represses transcription of [this gene product] [TransmiR; PMID 26314494]

Target: hsa-miR-190a-5p
Identifier: MIMAT0000458